Pathway figure: Global functional metabolic network consisting of two major peripheral pathways, the n-alkane pathway via Beta-oxidation and the PAH-MN, and the TCA cycle for central carbon metabolism
Paper: Dynamic Response of Mycobacterium vanbaalenii PYR-1 to BP Deepwater Horizon Crude Oil. Seong-Jae Kim, et al. Appl Environ Microbiol. 2015 Jul;81(13):4263-4276. PMC4475866, F6

Caption: Global functional metabolic network consisting of two major peripheral pathways, the n-alkane pathway via β-oxidation and the PAH-MN, and the TCA cycle for central carbon metabolism. The functional map was reconstructed by integrating the proteomic data with the framework of metabolic pathways (from the KEGG database), in which protein abundance was used as a proxy for enzyme activity. The red arrows represent steps activated in the pathways.
